# WDTC1-DDB1-CUL4-ROC1 E3 ligase complex

Organism: Homo sapiens
Source: CORUM
Cell line: HEK293T cells
Purification: affinity chromatography technology
Reference: PMID 27113764

Subunits (5):
- CUL4A (cullin 4A): Cullin-4A
- RBX1 (ring-box 1): E3 ubiquitin-protein ligase RBX1
- DDB1 (damage specific DNA binding protein 1): DNA damage-binding protein 1
- CUL4B (cullin 4B): Cullin-4B
- WDTC1 (WD and tetratricopeptide repeats 1): WD and tetratricopeptide repeats protein 1

Synonyms: WDTC1-DDB1-CRL4 E3 ligase complex; CRL4(WDTC) complex
Functions: regulation of gene expression; adipose tissue development; histone H2A ubiquitin ligase activity
